GADD45GIP1
Organism: Homo sapiens
Identifier: Q8TAE8
Protein name: Large ribosomal subunit protein mL64

Regulation collected from pathway and interaction resources:
- CSNK2A1 (Casein kinase II subunit alpha) acts on GADD45GIP1 [PhosphoSite, iPTMnet; PMID 17069992]
- Signalling regulators without a cited paper, each inhibits GADD45GIP1: NACC1 [Wang]
- YY1 (Transcriptional repressor protein YY1) regulates transcription of GADD45GIP1 [ENCODE-proximal, HOCOMOCO, JASPAR, ORegAnno, DoRothEA confidence C; PMID 22951020]
- Phosphorylation at Ser221 by CSNK2A1 [PhosphoSite]
- Binding partners, no direction known: CSNK2B [HPRD, SPIKE; PMID 11710515, 16713569]; EXOSC4 [HPRD, SPIKE; PMID 15231747]; GADD45A [HPRD, Lit-BM-17, SPIKE; PMID 12716909]; GADD45B [HPRD, SPIKE; PMID 12716909]; GADD45G [HPRD, Lit-BM-17, SPIKE; PMID 12716909]; IKBKG [InnateDB, Lit-BM-17; PMID 20098747]; MRPL38 [HINT, HuRI, IntAct; PMID 33961781, 32296183]; STAT3 [HINT, IntAct, Lit-BM-17, SPIKE; PMID 18200042, 25416956]

Intercellular roles and location: intracellular